D-alanine biosynthesis in Streptococcus pneumoniae serotype 4 (strain ATCC BAA-334 / TIGR4)

Class: Amino-acid biosynthesis

Sub-pathway: D-alanine from L-alanine
Step 1 of 1: Alanine racemase, gene alr (SP_1698), UniProt P0A2W8, EC 5.1.1.1
  L-alanine = D-alanine [RHEA:20249]
  Cofactors: pyridoxal 5'-phosphate
  Function: Catalyzes the interconversion of L-alanine and D-alanine. May also act on other amino acids.
  Evidence for the pathway: by sequence model
